Development of novel agents for the treatment of early estrogen receptor positive breast cancer
Development of novel agents for the treatment of early estrogen receptor positive breast cancer. Mitchell J. Elliott, et al. Breast. 2022 Mar;62(Suppl 1):S34-S42. PMC9097798, F1

Estrogen-dependent signalling and targets of small-molecular inhibitors. Summary of normal estrogen-dependent signalling pathways and the method of pathway disruption with small molecule inhibitors. E2, estrogen. And., androgens. EGF(R), epithelial growth factor (receptor). IGF(R), insulin-like growth factor (receptor). ERα, estrogen receptor alpha. ERE, estrogen response elements. P., phosphorylation. MAPK, mitogen-activated protein kinase. AKT, protein kinase B. Tam., tamoxifen. PI3K, phosphoinositide 3-kinase. mTOR, mammalian target of rapamycin. PI3Kα, phosphoinositide 3-kinase alpha. SERD, selective estrogen receptor degraders. Created with BioRender.com.

Text mining of the figure suggests these Homo sapiens genes: TAM, EGF, EGFR, MTOR
